Malonylated proteins in glucose and fatty acid metabolism pathways
Lysine Malonylation Is Elevated in Type 2 Diabetic Mouse Models and Enriched in Metabolic Associated Proteins. Yipeng Du, et al. Mol Cell Proteomics. 2015 Jan;14(1):227-236. PMC4288257, F5

Malonylated proteins in glucose and fatty acid metabolism pathways. A, Enrichment of malonylated proteins in Glycolysis/Gluconeogenesis and Fatty acid metabolism pathways according to KEGG pathway analysis. B, Diagram of glucose and fatty acid metabolic pathways. Bold: proteins with at least one malonylated lysine sites in wt or db/db mice. Red: proteins with elevated lysine malonylation in db/db mice. Detailed protein and peptides information in supplemental Tables S2 and S6. Arrows: reaction directions. Dashed line: interaction relationship.

Candidate Homo sapiens genes, from OCR of the figure and alias matching: GBE1, UGP2, PYGL, PGM1, PGD, FBP1, TKT, ALDOB, GPD1, GAPDH, PGK1, PGK2, PGAM1, PGAM2, FABP1, ACSF2, ACSL5, ACSL1, ACD, FAS, EHHADH, ACAA2, ACAA1, LDHA, PC, ACAT1, ACAT2, ACLY, MDH1, HMGCS2, HMGCL, FH, IDH1
Candidate Mus musculus genes, from OCR of the figure and alias matching: Gbe1, Ugp2, Pygl, Pgm1, Pgd, Fbp1, Tal, Tkt, Aldob, Gpd1, Gapdh, Pgk1, Pgk2, Pgam1, Pgam2, Fabp1, Acsf2, Acsl5, Acsl1, Acd, Fas, Ehhadh, pk, Acaa2, Ldha, pc, Acat1, Acat2, Acly, Mdh1, Hmgcs2, Hmgcl, fh, Idh1
